Regulon: GluR regulon
Species: Thermotoga sp. RQ2
Database: RegPrecise 3
Biological process: Glucose utilization; Trehalose utilization
Effector: Glucose
Regulator family: ROK
Regulator locus tag: TRQ2_0976
Regulog: GluR - Thermotogales
Regulator type: Transcription factor
Regulation mode: repressor
Size: 7 genes in 2 operons
Method: comparative genomics reconstruction; positions are relative to the first gene's start codon

Regulated operons:
- gluE-gluF-gluK-gluR. Site: ATTTAATTCCTTTGGAAATTAAT at -121 (score 6.3). Genes: gluE (TRQ2_0973): Glucose ABC transporter, substrate-binding component; gluF (TRQ2_0974): Glucose ABC transporter, permease component; gluK (TRQ2_0975): Glucose ABC transporter, ATP-binding component; gluR (TRQ2_0976): Predicted regulator of glucose and trehalose utilization, ROK family.
- treE-treF-treG. Site: ATTTGATTACAACGTCATTTAAC at -48 (score 6). Genes: treE (TRQ2_0970): Trehalose ABC transporter, substrate-binding component; treF (TRQ2_0971): Trehalose ABC transporter, permease component 1; treG (TRQ2_0972): Trehalose ABC transporter, permease component 1.
